COP9 signalosome complex subunit 1
KEGG ortholog K12175
Symbol: GPS1, COPS1, CSN1

[Genes in model organisms]
Homo sapiens (human): GPS1
Mus musculus (house mouse): Gps1
Drosophila melanogaster (fruit fly): CSN1b, CSN1a
Caenorhabditis elegans (nematode): csn-1
Arabidopsis thaliana (thale cress): FUS6
Rattus norvegicus (rat): Gps1
Schizosaccharomyces pombe (fission yeast): csn1
Oryza sativa japonica (Japanese rice): 4331403
